EC 3.1.3.91 (SABIO-RK enzyme)
Other names: N7-methylguanylate 5'-phosphatas
Class: Hydrolases > Acting on ester bonds > Phosphoric monoester hydrolases

Reactions measured:
- H2O + 7-Methylguanosine 5'-phosphate <-> Phosphate + 7-Methylguanosine
- H2O + CMP <-> Phosphate + Cytidine
- H2O + UMP <-> Phosphate + Uridine